Subunit: DHDH
Organism: Homo sapiens

Complexes listed under this subunit:
- HT_SC_Cluster267: PRODH, PRODH2, DHDH [Compleat]